AT4G10955, UDP-glucose 4-epimerase 5 (Arabidopsis thaliana)
===========================================================

Lipid-related gene in the LIPID MAPS Proteome Database (LMP010308). Gene ID 826695. UniProt Q680C0.

Alternate names: UDP-glucose 4-epimerase 5
EC Number: 3.1.1.-
Similarity: Belongs to the 'GDSL' lipolytic enzyme family. {ECO:0000305}.
GO function: hydrolase activity (IEA)
GO process: lipid catabolic process (IEA)
Domains: Alpha/Beta hydrolase fold; Fungal lipase-like domain